Pervasive developmental disorders

Organism: Homo sapiens
Source: Reactome R-HSA-9005895

Pervasive developmental disorders (PDDs) largely overlap with the autism spectrum disorders (ASDs). PDDs manifest in childhood and mainly affect social interaction, including communication and behavior. PDDs can be caused by mutations in genes involved in brain development and function, environmental insults, or the combination of environmental factors and genetic susceptibility. The pervasive developmental disorder pathway that Reactome has annotated is the "Loss of function of MECP2 in Rett syndrome". For review of this topic, please refer to Picket and London 2005, Currenti 2010, Elsabbagh et al. 2012, Ferreri 2014.
References, PMID: 19774457, 24855782, 22495912, 16254487

Parent pathway: Disorders of Nervous System Development
Child pathways:
- Loss of function of MECP2 in Rett syndrome

Members (sub-pathways included) (13): BDNF, CALM1, CAMK4, GPS2, HDAC1, HDAC3, MECP2, NCOR1, NCOR2, PRKACA, SIN3A, TBL1X, TBL1XR1